Organism: Homo sapiens

Regulation collected from pathway and interaction resources:
AR (Androgen receptor) regulates transcription of [this gene product] [HTRIdb; PMID 20610535]

Intercellular roles and location: intracellular

Target: GADL1
Identifier: Q6ZQY3
Protein name: Acidic amino acid decarboxylase GADL1